Curated chemical-gene interactions, Comparative Toxicogenomics Database
Organism: Homo sapiens

Interactions in context:
- CYP3A4 protein results in increased metabolism of the compound (PMID 9029045)
- UGT1A9 protein results in increased glucuronidation of the compound (PMID 11038164, 26452127)
- UGT2B17 gene polymorphism results in decreased glucuronidation of the compound (PMID 17416778)
- UGT2B17 protein results in increased glucuronidation of the compound (PMID 17416778, 26452127)
- UGT2B7 gene polymorphism affects the abundance of the compound (PMID 23142425)
- UGT2B7 protein results in increased glucuronidation of the compound (PMID 11038164, 26452127)

Compound: 4-(methylnitrosamino)-1-(3-pyridyl)-1-butan-1-ol (MeSH C099565)
